MNXR180836: phospholipid: diacylglycerol acyltransferase (18:1(9Z))

Reaction: 1,2-Diacyl-sn-glycerol (1,2-di-(9Z)-octadecenoyl, 18:1(9Z)/18:1(9Z)) (MNXM145565) + 1-(11Z)-octadecenoyl,2-(9Z)-octadecenoyl-sn-glycerol 3-phosphate (MNXM145677) = Triacylglycerol (18:1(9Z)/18:1(9Z)/18:1(9Z)) (MNXM145932) + 1-octadec-11-enoyl-sn-glycerol 3-phosphate (MNXM732146)
Not balanced or not checked.
Compounds:
- 1,2-Diacyl-sn-glycerol (1,2-di-(9Z)-octadecenoyl, 18:1(9Z)/18:1(9Z)) (MNXM145565; biggM:12dgr1819Z1819Z)
- 1-(11Z)-octadecenoyl,2-(9Z)-octadecenoyl-sn-glycerol 3-phosphate (MNXM145677; biggM:pa18111Z1819Z)
- Triacylglycerol (18:1(9Z)/18:1(9Z)/18:1(9Z)) (MNXM145932; biggM:tag1819Z1819Z1819Z)
- 1-octadec-11-enoyl-sn-glycerol 3-phosphate (MNXM732146; seedM:cpd15328)

The same reaction in each source database:
- ModelSEED rxn35082 (phospholipid: diacylglycerol acyltransferase (18:1(9Z)); R_PLDAGAT1819Z1819Z1819Z3): 1,2-Diacyl-sn-glycerol (1,2-di-(9Z)-octadecenoyl, 18:1(9Z)/18:1(9Z)) + 1-(11Z)-octadecenoyl,2-(9Z)-octadecenoyl-sn-glycerol 3-phosphate = 1-octadec-11-enoyl-sn-glycerol 3-phosphate + Triacylglycerol (18:1(9Z)/18:1(9Z)/18:1(9Z))
